Possible Homo sapiens genes, matched automatically to the figure's text: GRB2, TSC1, TSC2, BAD, RXRA

Caption: Comparison of four TPs in breast cancer subtypes. The ranks of p53 signaling pathway (a), Focal adhesion (b), mTOR signaling pathway (c) and PI3K-Akt signaling pathway (d). The bar plot above describes the ranks of the TP in four subtypes and the below one shows the changed molecular and the hot member of the pathway
Paper: Integrating proteomic and phosphoproteomic data for pathway analysis in breast cancer. Jie Ren, et al. BMC Syst Biol. 2018;12(Suppl 8):130. PMC6302460, F3
Pathway figure: Comparison of four TPs in breast cancer subtypes
